# PdhR regulon

Organism: Vibrio cholerae O1 biovar eltor str. N16961
Source: RegPrecise 3
Regulator type: Transcription factor
Regulation mode: repressor
Size: 4 genes in 1 operons
Method: comparative genomics reconstruction; positions are relative to the first gene's start codon

Regulated operons:
- pdhR-aceE-aceF-lpdA. Sites: ATTGGTCTGACCAAT at -191 (score 6.3); ATTGGTATTACCAAT at -53 (score 6.1). Genes: pdhR (VC2415): Transcriptional repressor for pyruvate dehydrogenase complex; aceE (VC2414): Pyruvate dehydrogenase E1 component (EC 1.2.4.1); aceF (VC2413): Dihydrolipoamide acetyltransferase component of pyruvate dehydrogenase complex (EC 2.3.1.12); lpdA (VC2412): Dihydrolipoamide dehydrogenase of pyruvate dehydrogenase complex (EC 1.8.1.4).

Biological process: Pyruvate metabolism
Effector: Pyruvate
Regulator family: GntR/Others
Regulator locus tag: VC2415
Regulog: PdhR - Vibrionales
